Increase, Cytotoxicity (hepatocytes) leads to Increase, Regenerative cell proliferation (hepatocytes)
Key event relationship 788, AOP-Wiki
Upstream event: Increase, Cytotoxicity (hepatocytes)
Downstream event: Increase, Regenerative cell proliferation (hepatocytes)

Part of:
- Chronic cytotoxicity leading to hepatocellular adenomas and carcinomas (in mouse and rat) (AOP 118)